Text mining of the figure suggests these Homo sapiens genes: LCP2, PLAUR, CXCR4, PXK, CD14, RAC2
Text mining of the figure suggests these Mus musculus genes: Lcp2, Plaur, Cxcr4, Pxk, Cd14, Rac2

Caption: The molecular network of is densely interconnected, implicating many possible interactions between the core molecular processes (interferon activation, M2 macrophage activation, adaptive immunity, ECM remodeling, and cell proliferation). Stepping back from the granular detail of single genes, we see a system of distinct parts through which SSc could be initiated and maintained. Among these are paths of particular interest. The interferon subnetwork and the M2 macrophage subnetwork are connected by RAC2. The M2 macrophage subnetwork in turn is connected to the ECM subnetwork through paths through CD14 and THY1. Suggesting macrophages may influence or drive ECM abnormalities in skin. The interferon subnetwork and the ECM subnetwork are connected through paths containing the pleiotropic and polymorphic gene PLAUR. The M2 macrophage subnetwork is connected to the adaptive immunity subnetwork through several distinct sets of paths through the genes GRB10, LCP2, and CXCR4. The ECM subnetwork is connected to the cell proliferation cluster through TGFβ pathway genes and paths containing the polymorphic genes IRAK1 and PXK, which suggests that ECM remodeling modulates cell proliferation through the TGFβ pathway. The interferon node may negatively regulate proliferation via the ERK/MAPK pathway resulting in the general mutual exclusivity of the inflammatory and fibroproliferative subsets. Thus we see a set of interconnected, balancing feedback loops that can enforce subset homeostasis, but also allow for patients to transition between the subsets, possibly in response to therapy.
Paper: Systems Level Analysis of Systemic Sclerosis Shows a Network of Immune and Profibrotic Pathways Connected with Genetic Polymorphisms. J. Matthew Mahoney, et al. PLoS Comput Biol. 2015 Jan;11(1):e1004005. PMC4288710, F7
Pathway figure: Systems Level Analysis of Systemic Sclerosis Shows a Network of Immune and Profibrotic Pathways Connected with Genetic Polymorphisms
